# L-gulonolactone oxidase (gene GULO, UniProt Q3ZC33, BMDBP00883)

Organism: Bos taurus
Type: enzyme
EC: 1.1.3.8
General function: Energy production and conversion
Specific function: Oxidizes L-gulono-1,4-lactone to hydrogen peroxide and L-xylo-hexulonolactone which spontaneously isomerizes to L-ascorbate.

## Pathways
Cofactor biosynthesis; L-ascorbate biosynthesis via UDP-alpha-D-glucuronate pathway; L-ascorbate from UDP-alpha-D-glucuronate: step 4/4

## Associated metabolites
FAD; L-Gulonolactone